Organism: Arabidopsis thaliana
Source: AraCyc PMN 17

Reaction steps:
1. myricetin + UDP-α-D-glucose => myricetin 3-O-β-D-glucoside + UDP (EC 2.4.1.91)
   enzyme: flavonol 3-O-glucosyltransferase, encoded by AT5G38040, AT3G21760, UGT71C4 (AT1G07250), AT3G46700, AT1G05675, AT1G01390, UGT73B3 (AT4G34131), AT3G21790, AT2G29710
   enzyme: UDP-glycosyltransferase 71C2, encoded by UGT71C2 (AT2G29740)
   enzyme: UDP-glycosyltransferase, encoded by UGT71B5 (AT4G15280), UGT72B3 (AT1G01420)
   enzyme: Flavonol 3-O-glucosyltransferase UGT76E12, encoded by UGT76E12 (AT3G46660)
   enzyme: UDP-glycosyltransferase 72E2, encoded by AT5G66690
   enzyme: UDP-glycosyltransferase 76C2, encoded by UGT76C2 (AT5G05860); evidence: PMID 15342621
   enzyme: UDP-glycosyltransferase 71B8, encoded by UGT71B8 (AT3G21800)
   enzyme: UDP-glycosyltransferase 74E2, encoded by AT1G05680; evidence: PMID 20798329, 18702669. Note: The UGT74E2 enzyme is a member of the group L class of glycosyltransferases found in Arabidopsis. Two other members of this family have been shown to conjugate glucose to phytohormones. UGT74E2 was tested against a number of different hormones, including indole-3-acetate and 2-cis-abscisate, but it showed a strong preference for the auxin indole-3-butyrate (IBA) based on in vitro assays. Furthermore, levels of IBA and indole-3-butyryl-glucose were up-regulated in plants over-expressing this enzyme demonstrating an endogenous role for UGT74E2 in IBA metabolism [PMID 20798329]. The transcript and protein levels for this enzyme are significantly elevated in response to hydrogen peroxide, suggesting that this enzyme may play a role in mediating crosstalk between ROS (reactive oxygen species) and auxin signaling pathways in plants [PMID 20798329]. Plants over-expressing UGT74E2 have increased tolerance to several stresses including elevated levels of NaCl and drought. These plants also have hypersensitivity to 2-cis-abscisate in assays of seed germination and early seedling development [PMID 20798329]. UGT74E2 has also been shown to be active against several metabolites produced from the breakdown of the synthetic pollutant and explosive 4-amino-2,6-dinitrotoluene (TNT). Although this does not represent an endogenous activity of the enzyme, it does suggest that UGT74E2 and other glycosyltransferases could play a role in the phytoremediation of dangerous substances [PMID 18702669].
   enzyme: Flavonol 3-O-glucosyltransferase UGT89B1, encoded by UGT89B1 (AT1G73880)
   enzyme: UDP-glycosyltransferase 72E1, encoded by AT3G50740
   enzyme: UDP-glycosyltransferase 73B5, encoded by UGT73B5 (AT2G15480)
   enzyme: UDP-glycosyltransferase 73B4, encoded by UGT73B4 (AT2G15490)
   enzyme: UDP-glycosyltransferase 71B1, encoded by UGT71B1 (AT3G21750); evidence: PMID 11641410. Note: UGT71B1 is a glucosyltransferase that can attach glucose to a number of hydroxylated phenolic compounds [PMID 11641410] as well as quercetins [PMID 15352060] in vitro. To date, the subcellular location of this protein has not been identified and its biological role has not been established in vivo. Nevertheless, its in vitro ability to target gentisate, a derivative of salicylate, as well quercetin indicates that it could potentially play a role in plant defense [PMID 11641410, 15352060].
   enzyme: Flavonol 3-O-glucosyltransferase UGT71C1, encoded by UGT71C1 (AT2G29750)
   enzyme: flavonol 3-O-glucosyltransferase, encoded by UGT73B2 (AT4G34135); evidence: PMID 14697269. Note: The cDNA encoding a flavonol 3-O-glucosyltransferase (AtGT-1) was isolated from Arabidopsis thaliana. Its molecular function of attaching glucose to the 3-O-position of the C-ring was confirmed as recombinant protein expressed in E. coli. However, although the enzyme preferred to glucosylate the 3-O-position of flavonols such as kaempferol, quercetin and isorhamnetin, flavonoids missing the 3-hydroxyl group such as the flavanones eriodictyol and naringenin or the flavones luteolin and apigenin were glucosylated with high efficiency at the 7-O-position of the A-ring. In contrary to the reported substrate specificity of this enzyme another author reported the characterization of an enzyme encoded by the same locus (At4g34135) that has been specific for the 7-O-position (A-ring) of flavonols, flavanones and flavones but also had a lower affinity to glucosylate the 3-O-position (C-ring) of kaempferol and quercetin, eventually also forming the flavonol 3,5-diglucosides [PMID 14697269]. The reversed position preference of the two reported enzymes originating from the same locus remains to be validated but may reflect the low substrate specificity of that glucosyltransferase (UGT73B2). Additional information: The Arabidopsis locus At4g34135 consists of two splice variants (At4g34135.1 and At4g34135.2)
   enzyme: UDP-glycosyltransferase 71C5, encoded by UGT71C5 (AT1G07240)
   enzyme: UDP-glycosyltransferase 71D1, encoded by UGT71D1 (AT2G29730)
   enzyme: myricetin 3-O-glucosyltransferase, encoded by UGT78D1 (AT1G30530); evidence: PMID 12900416. Note: Using a functional genomics approach to identify candidate genes in mutant lines of Arabidopsis lacking the commonly found flavonol-3-O-rhamnoside-7-O-rhamnosides, the cDNA encoding UDP-rhamnose:flavonol-3-O-rhamnosyltransferase (UGT78D1) was isolated from Arabidopsis thaliana. Its molecular function of attaching a rhamnosyl residue to the 3-O-position of the flavonols kaempferol and quercetin was confirmed by expressing and characterizing the recombinant protein in E. coli. The glycosylation pattern obtained from UGT78D1 mutants and the preference of the 7-O-glucosyltransferase (UGT73C6) for glycosides rather than flavonol aglycons indicates that the 3-O-rhamnosylation is the first step in forming the predominant flavonol diglycosides (flavonol 3-O-rhamnoside-7-O-rhamnoside, flavonol 3-O-rhamnoside-7-O-glucoside) present in Arabidopsis[PMID 12900416].
2. myricetin 3-O-β-D-glucoside + UDP-α-D-glucose => myricetin 3-O-gentiobioside + UDP + H+ (EC 2.4.1)
   no enzyme is linked to this step in the database

Genes (27): AT5G38040, UGT71C2, UGT71B5, UGT76E12, UGT72E2, UGT76C2, UGT71B8, UGT74E2, UGT89B1, UGT72E1, UGT72B3, HYR1, UGT71C4, UGT73B5, UGT73B4, UGT71B1, AT3G46700, AT1G05675, AT1G01390, UGT71C1, UGT73B2, UGT71C5, UGT73B3, AT3G21790, AT2G29710, UGT71D1, UGT78D1

Pathway name: myricetin gentiobioside biosynthesis

Identifier: PWY-7140
Pathway class: Flavonol Biosynthesis
References: PMID 17587669, 16137727, 10973093, 22279376, 22961751, 22995388, 22195992, 22485167, 19733370, 19561332, 17940060

Summary:
Supporting evidence for this pathway in Arabidopsis thaliana col: Enzyme(s) that catalyzes one or more of the key reactions in this pathway were predicted in Arabidopsis thaliana col. Summary from MetaCyc: Myricetin and its glycosides belong to the subclass of flavonols, which constitute one of the largest groups within the flavonoids and stand out because of the magnitude of modifications on the flavonol core [PMID 17587669] [PMID 16137727]. Glucosylation is an important and regular modification reaction in plant metabolism. The attachment of sugar molecules enables several strategies; it is protective, stabilizing and adds properties such as solubility for transport of molecules tolerance [PMID 10973093]. Flavonols inclusive myricetin and its glucosides are wide spread in the plant kingdom (e.g. [PMID 22279376]) and have a variety of useful pharmacological properties. Myricetin prevents aggregation of amyloids which cause Alzheimer's disease [PMID 22961751] [PMID 22995388] and show antiviral, antibacterial, antiprotozoal, hypoglycemic, anticancer and diuretic activity [PMID 22279376] [PMID 22195992]. Flavonol glucosides, inclusive myricetin glucosides, are involved in flower coloration [PMID 22485167], hence playing a part in developmental processes in plants. Myricetin 3-O-glucosyltransferases [PMID 19733370] and myricetin 3-O-glucoside 1,6-glucosyltransferases [PMID 19561332] [PMID 17940060] are the enzymes catalyzing the formation of myricetin 3-O-gentiobioside via myricetin 3-O-β-D-glucoside. Although the glucosyltransferases serve a broader spectrum of flavonoids and phenolics (for example see quercetin gentiotetraside biosynthesis, kaempferol gentiobioside biosynthesis) the observed strict regiospecificity of the glucosyltransferases towards their potential substrates emphasizes a strong preference of flavonoles over other flavonoids or phenolics. The occurrence and physiological role of the various flavonol gentiobiosides remains to be shown.
